Differently expressed protein-coding genes and lncRNAs participating in the AMPK signaling pathway via DAVID KEGG analysis
Identification and characterization of long non-coding RNAs in subcutaneous adipose tissue from castrated and intact full-sib pair Huainan male pigs. Jing Wang, et al. BMC Genomics. 2017;18:542. PMC5518130, F4

Differently expressed protein-coding genes and lncRNAs participating in the AMPK signaling pathway via DAVID KEGG analysis. The red boxes represent the upregulated protein-coding genes and lncRNAs, the red hollow arrow showed the target relationship between lncRNAs and their predicted target genes

Candidate Homo sapiens genes, from OCR of the figure and alias matching: F2, EEF2K, POC1A, CFTR, FAS, CD36, IGF1, TSC2, INS, INSR, RHEB, MTOR
